# Speedy/Ringo
Organism: Homo sapiens
Source: UniProt family, family

Members (23):
1. A6NJR5, SPDYA, SPDYC, SPDYE1, SPDYE10, SPDYE11, SPDYE12, SPDYE13, SPDYE14, SPDYE15, SPDYE16, SPDYE17, SPDYE18, SPDYE2, SPDYE21, SPDYE2B, SPDYE3, SPDYE4, SPDYE5, SPDYE6, SPDYE7P, SPDYE8, SPDYE9